# Desciclovir (USAN/INN)
KEGG drug D03690

Properties:
- Formula: C8H11N5O2
- Exact mass: 209.0913
- Mol weight: 209.21

Efficacy:
- Antiviral, DNA polymerase inhibitor

Targets:
- Herpesvirus DNA polymerase

Pathways of the targets:
- Viral replication (ko03240)

Classification:
- Antimicrobials > Antivirals > Genome replication inhibitor > Herpesvirus DNA polymerase inhibitor
- Prodrugs [br08324.html]

Comment:
- Acyclovir type
- Active form of prodrug: Aciclovir

Cross-references:
- CAS: 84408-37-7
- PubChem: 17397784
- LigandBox: D03690
- J-GLOBAL: J22.040J
